# Diethanolamine fusidate
KEGG drug D08000
Also called: Fusidic acid diolamine; Fucidin (TN)

Properties
Formula: C31H48O6. C4H11NO2
Exact mass: 621.4241
Mol weight: 621.84

Efficacy
Antibacterial, Protein biosynthesis inhibitor

Interactions
Drug interaction

Classification
Anatomical Therapeutic Chemical (ATC) classification > D DERMATOLOGICALS > D06 ANTIBIOTICS AND CHEMOTHERAPEUTICS FOR DERMATOLOGICAL USE > D06A ANTIBIOTICS FOR TOPICAL USE > D06AX Other antibiotics for topical use > D06AX01 Fusidic acid
Anatomical Therapeutic Chemical (ATC) classification > D DERMATOLOGICALS > D09 MEDICATED DRESSINGS > D09A MEDICATED DRESSINGS > D09AA Medicated dressings with antiinfectives > D09AA02 Fusidic acid
Anatomical Therapeutic Chemical (ATC) classification > J ANTIINFECTIVES FOR SYSTEMIC USE > J01 ANTIBACTERIALS FOR SYSTEMIC USE > J01X OTHER ANTIBACTERIALS > J01XC Steroid antibacterials > J01XC01 Fusidic acid
Anatomical Therapeutic Chemical (ATC) classification > S SENSORY ORGANS > S01 OPHTHALMOLOGICALS > S01A ANTIINFECTIVES > S01AA Antibiotics > S01AA13 Fusidic acid
Antimicrobials > Antibacterials > Protein biosynthesis inhibitor > Other protein biosynthesis inhibitor

Comment
Steroid
ATC code: D06AX01 D09AA02 J01XC01 S01AA13
Chemical structure group: DG00398
Product (DG00398): D00213<JP>

Cross-references
CAS: 16391-75-6
PubChem: 96024693
LigandBox: D08000
NIKKAJI: J290.275C
